One subsystem of RECON1, a genome-scale metabolic model of Homo sapiens: 25 reactions and 5 genes.

1. Fatty acyl-CoA desaturase (n-C18:2CoA -> n-C18:3CoA)
   H+ + Alpha-Linolenoyl-CoA + NADH + O2 => 2 H2O + NAD+ + Stearidonyl coenzyme A  (cytosol)
   Genes: FADS2
   MetaNetX MNXR97241

2. Fatty-acyl-CoA elongation (n-C20:4CoA)
   5 H+ + Malonyl CoA + 4 NADPH + O2 + Stearidonyl coenzyme A => CO2 + CoA + Eicosatetranoyl coenzyme A + 3 H2O + 4 NADP+  (cytosol)
   Genes: ELOVL4
   MetaNetX MNXR99220

3. Fatty acyl-CoA desaturase (n-C20:4CoA -> n-C20:5CoA)
   Eicosatetranoyl coenzyme A + H+ + NADH + O2 => 2 H2O + NAD+ + Timnodonyl coenzyme A  (cytosol)
   Genes: FADS1
   MetaNetX MNXR97251

4. Fatty-acyl-CoA elongation (n-C20:5CoA)
   5 H+ + Malonyl CoA + 4 NADPH + O2 + Timnodonyl coenzyme A => Clupanodonyl CoA + CO2 + CoA + 3 H2O + 4 NADP+  (cytosol)
   Genes: ELOVL4
   MetaNetX MNXR99224

5. Linoleoyl-CoA, hydrogen-donor:oxygen oxidoreductase
   H+ + Linoleic coenzyme A + NADH + O2 => 2 H2O + Gamma-linolenoyl-CoA + NAD+  (cytosol)
   Genes: FADS2
   MetaNetX MNXR97249

6. Fatty-acyl-CoA elongation (n-C18:3CoA)
   5 H+ + Gamma-linolenoyl-CoA + Malonyl CoA + 4 NADPH + O2 => CO2 + CoA + Dihomo-gamma-linolenyl coenzyme A + 3 H2O + 4 NADP+  (cytosol)
   Genes: ELOVL4
   MetaNetX MNXR99218

7. Fatty acyl-CoA desaturase (n-C20:3CoA -> n-C20:4CoA)
   Dihomo-gamma-linolenyl coenzyme A + H+ + NADH + O2 => C20:4-CoA + 2 H2O + NAD+  (cytosol)
   Genes: FADS1
   MetaNetX MNXR97250

8. Fatty-acyl-CoA elongation (n-C20:4CoA)
   C20:4-CoA + 5 H+ + Malonyl CoA + 4 NADPH + O2 => Adrenyl coenzyme A + CO2 + CoA + 3 H2O + 4 NADP+  (cytosol)
   Genes: ELOVL4
   MetaNetX MNXR99222

9. Fatty acyl-CoA desaturase (n-C22:4CoA -> n-C22:5CoA)
   Adrenyl coenzyme A + H+ + NADH + O2 => Docosa-4,7,10,13,16-pentaenoyl coenzyme A + 2 H2O + NAD+  (peroxisome/glyoxysome)
   MetaNetX MNXR97252

10. Fatty acyl-CoA desaturase (n-C22:5CoA -> n-C22:6CoA)
   Clupanodonyl CoA + H+ + NADH + O2 => Cervonyl coenzyme A + 2 H2O + NAD+  (peroxisome/glyoxysome)
   MetaNetX MNXR97253

11. Fatty acyl-CoA desaturase (n-C24:5CoA -> n-C24:6CoA)
   H+ + NADH + O2 + Tetracosapentaenoyl coenzyme A, n-3 => 2 H2O + NAD+ + Tetracosahexaenoyl coenzyme A  (cytosol)
   Genes: FADS2
   MetaNetX MNXR97254

12. Fatty acyl CoA synthase  n C80CoA   lumped reaction, EC 2.3.1.86
   Acetyl-CoA + 9 H+ + 3 Malonyl CoA + 6 NADPH => 3 CO2 + 3 CoA + 3 H2O + 6 NADP+ + Octanoyl-CoA (n-C8:0CoA)  (cytosol)
   Genes: FASN
   MetaNetX MNXR99415

13. Fatty acyl CoA synthase  n C100CoA, EC 2.3.1.86
   3 H+ + Malonyl CoA + 2 NADPH + Octanoyl-CoA (n-C8:0CoA) => CO2 + CoA + Decanoyl-CoA (n-C10:0CoA) + H2O + 2 NADP+  (cytosol)
   Genes: FASN
   MetaNetX MNXR99385

14. Fatty acyl CoA synthase  n C120CoA, EC 2.3.1.86
   Decanoyl-CoA (n-C10:0CoA) + 3 H+ + Malonyl CoA + 2 NADPH => CO2 + CoA + Dodecanoyl-CoA (n-C12:0CoA) + H2O + 2 NADP+  (cytosol)
   Genes: FASN
   MetaNetX MNXR99389

15. Fatty acyl CoA synthase  n C140CoA, EC 2.3.1.86
   Dodecanoyl-CoA (n-C12:0CoA) + 3 H+ + Malonyl CoA + 2 NADPH => CO2 + CoA + H2O + 2 NADP+ + Tetradecanoyl-CoA (n-C14:0CoA)  (cytosol)
   Genes: FASN
   MetaNetX MNXR99393

16. Fatty acyl CoA synthase  n C160CoA, EC 2.3.1.86
   3 H+ + Malonyl CoA + 2 NADPH + Tetradecanoyl-CoA (n-C14:0CoA) => CO2 + CoA + H2O + 2 NADP+ + Palmitoyl-CoA (n-C16:0CoA)  (cytosol)
   Genes: FASN
   MetaNetX MNXR99399

17. Palmitoyl-CoA desaturase (n-C16:0CoA -> n-C16:1CoA)
   H+ + NADH + O2 + Palmitoyl-CoA (n-C16:0CoA) => 2 H2O + Hexadecenoyl-CoA (n-C16:1CoA) + NAD+  (cytosol)
   Genes: SCD
   MetaNetX MNXR97239

18. Fatty acyl CoA synthase  n C180CoA, EC 2.3.1.86
   3 H+ + Malonyl CoA + 2 NADPH + Palmitoyl-CoA (n-C16:0CoA) => CO2 + CoA + H2O + 2 NADP+ + Stearoyl-CoA (n-C18:0CoA)  (cytosol)
   Genes: FASN
   MetaNetX MNXR99405

19. Stearoyl-CoA desaturase (n-C18:0CoA -> n-C18:1CoA)
   H+ + NADH + O2 + Stearoyl-CoA (n-C18:0CoA) => 2 H2O + NAD+ + Octadecenoyl-CoA (n-C18:1CoA)  (cytosol)
   Genes: SCD
   MetaNetX MNXR97243

20. Fatty acyl-CoA desaturase (n-C18:1CoA -> n-C18:2CoA)
   H+ + NADH + O2 + Octadecenoyl-CoA (n-C18:1CoA) => 2 H2O + Linoelaidyl coenzyme A + NAD+  (cytosol)
   Genes: FADS2
   MetaNetX MNXR97246

21. Stearoyl-CoA desaturase (n-C18:0CoA -> n-C18:1CoA)
   H+ + NADH + O2 + Stearoyl-CoA (n-C18:0CoA) => 2 H2O + NAD+ + Vaccenyl coenzyme A  (cytosol)
   Genes: SCD
   MetaNetX MNXR97244

22. Fatty acyl-CoA desaturase (n-C18:1CoA -> n-C18:2CoA)
   H+ + NADH + O2 + Vaccenyl coenzyme A => 2 H2O + Linoelaidyl coenzyme A + NAD+  (cytosol)
   Genes: FADS2
   MetaNetX MNXR97247

23. Stearoyl-CoA desaturase (n-C18:0CoA -> n-C18:1CoA)
   H+ + NADH + O2 + Stearoyl-CoA (n-C18:0CoA) => 2 H2O + NAD+ + Trans-Octadec-2-enoyl-CoA  (cytosol)
   Genes: SCD
   MetaNetX MNXR97245

24. Fatty acyl-CoA desaturase (n-C18:1CoA -> n-C18:2CoA)
   H+ + NADH + O2 + Trans-Octadec-2-enoyl-CoA => 2 H2O + Linoelaidyl coenzyme A + NAD+  (cytosol)
   Genes: FADS2
   MetaNetX MNXR97248

25. B-ketoacyl synthetase (palmitate, n-C16:0), EC 2.3.1.85, 2.3.1.41
   Acetyl-CoA + 20 H+ + 7 Malonyl CoA + 14 NADPH => 7 CO2 + 8 CoA + 6 H2O + Hexadecanoate (n-C16:0) + 14 NADP+  (cytosol)
   Genes: FASN
   MetaNetX MNXR100924

Subsystem: Fatty acid elongation